Kinetic measurements of one enzymatic reaction
Escherichia coli: trans-aconitate 2-methyltransferase (EC 2.1.1.144).
  - forward direction; rate law Michaelis-Menten; recombinant; pH 7, 37 °C; concentration(S-Adenosyl-L-methionine) 2e-06 M, Vmax 1.6e-07 ± 1e-08 mol s^-1 g^-1, Vmax/Km(trans-Aconitate) 0.0003083 l g^-1 s^-1, Km(trans-Aconitate) 0.00052 ± 4e-05 M, concentration(trans-Aconitate) 0.0002 to 0.016 M
Also curated for: Escherichia coli EC 2.1.1.144 trans-aconitate 2-methyltransferase (PMID 11695919).

Reaction: S-Adenosyl-L-methionine + trans-Aconitate <-> S-Adenosyl-L-homocysteine + (E)-3-(Methoxycarbonyl)pent-2-enedioate (SABIO-RK)
KEGG Reaction: R05763
MetaNetX Reaction: MNXR152853
Rhea Reaction: 14971 14972 14970 14969
MetaCyc Reaction: RXN0-2441